LINC02740 (Homo sapiens): relations recorded in Comparative Toxicogenomics Database

LINC02740 is affected by bisphenol A [PMID 31601247]; fulvestrant [PMID 31601247].